Causal activity model. Organism: Mus musculus.

1. activity of Inhba [PMID 32954300]
   occurs in: Sertoli cell [PMID 32954300]
   is causally upstream of or within gene expression [PMID 32954300]
2. activity of Inhba [PMID 32954300]
   occurs in: testis [PMID 32954300]
   is causally upstream of or within androst-4-ene-3,17-dione biosynthetic process [PMID 32954300]
3. activity of Inhba [PMID 32954300]
   occurs in: testis [PMID 32954300]
   is causally upstream of or within androgen metabolic process [PMID 32954300]
4. activity of Inhba [PMID 32954300]
   occurs in: testis [PMID 32954300]
   is causally upstream of or within lipid metabolic process [PMID 32954300]
5. activity of Inhba [PMID 32954300]
   occurs in: germ cell [PMID 32954300]
   is causally upstream of or within lipid metabolic process [PMID 32954300]
6. activity of Inhba [PMID 32954300]
   is causally upstream of or within steroid biosynthetic process [PMID 32954300]

Gene products: Inhba

Model: Inhba mouse PMID:32954300